Caption: Serotonin pathway in platelets. 5-HT = serotonin; 5HT2AR = serotonin receptor type 2A; SERT = serotonin transporter; PLC = phospholipase C; DAG = diacyl glycerol; IP3 = inositol 1,4,5-triphosphate; PKC = protein kinase C; Tgase = transglutaminase; VMAT = vesicular monoamine transporter 2; COAT = collagen and thrombin activated.
Paper: Platelet Response to Serotonin in Patients with Stable Coronary Heart Disease. Dan A. Kim, et al. Am J Cardiol. ;114(2):181-186. PMC4130397, FIGURE 3
Pathway figure: Serotonin pathway in platelets
